C1z-C8y:O1a-*:C1a+C2y+C8y-C1a+C8y+C8y; C5x-C8y:*-*:C2y+C8y+O5x-C8y+C8y+O1a
KEGG reaction class RC01062 (atom-type changes at the reaction centre, the different atoms and the matched atoms)

## Substrate-product pairs
- Anhydrotetracycline / 5a,11a-Dehydrotetracycline

## Reactions
- Anhydrotetracycline + Oxygen + NADPH + H+ <=> 5a,11a-Dehydrotetracycline + NADP+ + H2O (R04060)

## Pathways
- Tetracycline biosynthesis (rn00253)
- Biosynthesis of type II polyketide products (rn01057)
- Metabolic pathways (rn01100)
- Biosynthesis of secondary metabolites (rn01110)

## Orthologs
- anhydrotetracycline 6-monooxygenase / 5a,11a-dehydrotetracycline 5-monooxygenase [EC:1.14.13.38 1.14.13.234] (K14256)
